SynGO synapse annotation of Doc2b
Organism: Rattus norvegicus
Type: Gene Ontology causal activity model
Rationale: is subcellular fractionation, Doc2A co-purifies with synaptic vesicles 1/9/2017 Pim - DOC2B has C2 domain 1 is involved in binding calcium and phospholipids. Experimental description: m&m (Subcellular fractionation)

Annotated activities:
1. activity of Doc2b [PMID 9115738]
   occurs in: extrinsic component of synaptic vesicle membrane (part of brain) [PMID 9115738]

Gene products: Doc2b